capillarisin
Homo sapiens, Comparative Toxicogenomics Database, MeSH C011185

Capillarisin results in decreased expression of protein:
- BCL2, BCL2L1, BIRC5, CCND1, MMP9, PTGS2 (PMID 24333736)

Capillarisin results in decreased expression of mRNA:
- BCL2, BCL2L1, BIRC5, CCND1 (PMID 24333736)

Capillarisin results in decreased phosphorylation of protein:
- JAK1, JAK2, SRC, STAT5A (PMID 24333736)

Capillarisin results in increased cleavage of protein:
- CASP3, PARP1 (PMID 24333736)

Capillarisin results in increased expression of mRNA:
- PTPN11, PTPN6 (PMID 24333736)

Capillarisin results in increased expression of protein:
- PTPN11, PTPN6 (PMID 24333736)

Capillarisin affects the localization of protein:
- STAT3 (PMID 24333736)

Interactions in context:
- Bortezomib promotes the reaction [capillarisin results in decreased expression of BCL2L1 protein] (PMID 24333736)
- Bortezomib promotes the reaction [capillarisin results in decreased expression of BIRC5 protein] (PMID 24333736)
- Bortezomib promotes the reaction [capillarisin results in increased cleavage of CASP3 protein] (PMID 24333736)
- Bortezomib promotes the reaction [capillarisin results in decreased expression of CCND1 protein] (PMID 24333736)
- capillarisin inhibits the reaction [IL6 protein results in increased phosphorylation of STAT3 protein] (PMID 24333736)
- pervanadate inhibits the reaction [capillarisin results in decreased phosphorylation of JAK1 protein] (PMID 24333736)
- PTPN11 protein affects the reaction [capillarisin results in decreased phosphorylation of JAK1 protein] (PMID 24333736)
- PTPN6 protein affects the reaction [capillarisin results in decreased phosphorylation of JAK1 protein] (PMID 24333736)
- pervanadate inhibits the reaction [capillarisin results in decreased phosphorylation of JAK2 protein] (PMID 24333736)
- Bortezomib promotes the reaction [capillarisin results in decreased expression of MMP9 protein] (PMID 24333736)
- Bortezomib promotes the reaction [capillarisin results in increased cleavage of PARP1 protein] (PMID 24333736)
- PTPN11 protein affects the reaction [capillarisin results in increased cleavage of PARP1 protein] (PMID 24333736)
- PTPN6 protein affects the reaction [capillarisin results in increased cleavage of PARP1 protein] (PMID 24333736)
- Bortezomib promotes the reaction [capillarisin results in decreased expression of PTGS2 protein] (PMID 24333736)
- PTPN11 protein affects the reaction [capillarisin results in decreased phosphorylation of STAT3 protein] (PMID 24333736)
- PTPN6 protein affects the reaction [capillarisin results in decreased phosphorylation of STAT3 protein] (PMID 24333736)
- capillarisin results in decreased activity of and results in decreased phosphorylation of STAT3 protein (PMID 24333736)
- pervanadate inhibits the reaction [capillarisin results in decreased phosphorylation of STAT3 protein] (PMID 24333736)

Effects on cell and tissue processes:
- Bortezomib promotes the reaction [capillarisin results in increased apoptotic process], in B-Lymphocytes, Cell Line, Tumor (PMID 24333736)
- capillarisin results in increased apoptotic process, in B-Lymphocytes, Cell Line, Tumor (PMID 24333736)
- capillarisin results in decreased cellular metabolic process, in B-Lymphocytes, Cell Line, Tumor (PMID 24333736)
- capillarisin affects protein import into nucleus, in Plasma Cells, Cell Line, Tumor (PMID 24333736)
- [capillarisin affects protein import into nucleus] which results in decreased import of STAT3 protein, in Plasma Cells, Cell Line, Tumor (PMID 24333736)
